Mac-R1 (Macrophage Receptor I)
Signalling relations curated in SPIKE. Organism: Homo sapiens.

Complex with members: ITGB2, ITGAM